Immune escape through PD-1/PD-L1 pathway in B-cell malignancies
Microenvironment Remodeling and Subsequent Clinical Implications in Diffuse Large B-Cell Histologic Variant of Richter Syndrome. Hélène Augé, et al. Front Immunol. 2020;11:594841. PMC7767850, F4

Immune escape through PD-1/PD-L1 pathway in B-cell malignancies. As opposed to solid cancers, the malignant B lymphoma cell is also an immune cell, and its tumor microenvironment contains highly variable numbers of immune cells. B-cell malignancies arise in lymphoid tissues, and more precisely germinal center of lymph nodes (). Molecular dissection of the malignant B-cell allows to understand the progressive behavior of different B-cell lymphoma subtypes. Among genetic alterations contributing to immune escape is the 9p24.1 copy gain or amplification, described many times in inflammatory lymphomas such as HL or Primary Mediastinal B Lymphoma (), and correlated with overexpression of PD-L1 and PD-L2 on the surface of malignant cells (). Two other mechanisms responsible for the malignant B lymphocyte inability to present tumor antigen to the CD8+ or CD4+ TLs are, respectively, loss of function of the gene encoding the β2-microglobulin (MHC I complex dysfunction) (, ) and the dysfunction of CIITA (encoding MHC II) (). PD-L1 is highly expressed on tumor-infiltrating macrophages and the surface of tumor cells and APCs in the tumor microenvironment (). In a HL model, PD-L1+ macrophages were frequently in contact with PD-1 CD4+ TLs, suggesting that macrophages drive CD4+ TL dysfunction via PD-1/PD-L1 interactions, and/or by preventing direct access to Hodgkin Reed-Sternberg cells (). Tumor cells upregulate PD-L1 to dampen cytotoxic TL attack. This upregulation is a consequence of pro-inflammatory cytokine production by tumor infiltrating immune cells: IFNγ is produced by CD4+ and CD8+ TLs and acts as a potent PD-L1 upregulator (). In a CLL model, Beyer et al. observed a significantly increased expression of TGF-β and IL-10 in Tregs from patients. Both cytokines play an important role for the CD8+ TL inhibitory function of these cells (). For example, in FL, malignant cells guide differentiation of CD4+ TLs, skewing the population within the tumor towards Tregs. APC, Antigen Presenting Cell; HL, Hodgkin Lymphoma; IFNγ, Interferon Gamma; IL-2, Interleukine 2; IL-10, Interleukine 10; MHC, Major Histocompatibility Complex; PD-1, Programmed Death 1; PD-L1, Programmed Death Ligand 1; PD-L2, Programmed Death Ligand 2; TAM, Tumor Associated Macrophage; TCR, T-cell Receptor; TGF-β, Transforming Growth Factor Beta; TIL, Tumor-infiltrating Lymphocyte; Treg, Regulatory T Lymphocyte.

Automatic matches of the figure's words to Homo sapiens gene names (unchecked): APC, TAM, CD80, CD86, CD28, IFNG, CD4, B2M
Automatic matches of the figure's words to Mus musculus gene names (unchecked): Apc, Cd80, Cd86, Cd28, Ifng, Cd4, B2m
